P2Y purinoceptor 13
KEGG ortholog K08388
Symbol: P2RY13

## Pathways
- Neuroactive ligand-receptor interaction (map04080)
- Neuroactive ligand signaling (map04082)

## Functional classification
- KEGG Orthology (KO) > Brite Hierarchies > Protein families: signaling and cellular processes > G protein-coupled receptors
- G protein-coupled receptors > Rhodopsin family > Base and nucleoside > Purine / pyrimidine

## Genes in model organisms
- Homo sapiens (human): P2RY13
- Mus musculus (house mouse): P2ry13
- Rattus norvegicus (rat): P2ry13
- Danio rerio (zebrafish): p2ry13

## Cross-references
- GO: 0045028

## References
- Communi D et al. Identification of a novel human ADP receptor coupled to G(i). J Biol Chem 276:41479-85 (2001) PMID:11546776
